Organism: Homo sapiens

Regulation collected from pathway and interaction resources:
- Signalling regulators without a cited paper, each inhibits [this gene product]: HDAC8 [KEGG-MEDICUS]
- ZNF143 (Zinc finger protein 143) induces transcription of [this gene product] [DoRothEA-A, HOCOMOCO, HTRI, HTRIdb, JASPAR, TRRUST, DoRothEA confidence A; PMID 20116366]

Intercellular roles and location: intracellular

Target: ESCO2
Identifier: Q56NI9
Protein name: N-acetyltransferase ESCO2